hsa-miR-582-3p
Homo sapiens, miRTarBase

Content: experimentally tested microRNA to target interactions; genes are those of the organism named

Repressed targets with strong evidence (7):
- AXIN2 (axin 2): Luciferase reporter assay, qRT-PCR, Western blot, RNA immunopercipitation, TOP/FOP luciferase assay; PMID 26468775
- CXCL14 (C-X-C motif chemokine ligand 14): Luciferase reporter assay, Western blotting, RNA-seq (site AAACUCCAAACCAGUUG); PMID 33312754
- DKK3 (dickkopf Wnt signaling pathway inhibitor 3): Luciferase reporter assay, qRT-PCR, Western blot, RNA immunopercipitation, TOP/FOP luciferase assay; PMID 26468775
- RRM2 (ribonucleotide reductase regulatory subunit M2): Luciferase reporter assay, Western blotting, qRT-PCR (site CUUUAACCAGCACAGCCAGUUA); PMID 35609318
- SFRP1 (secreted frizzled related protein 1): Luciferase reporter assay, qRT-PCR, Western blot, RNA immunopercipitation, TOP/FOP luciferase assay; PMID 26468775
- SMAD2 (SMAD family member 2): Luciferase reporter assay (site AAAGAAAAUAUAUACCCAGUUG); PMID 35386287
- TUG1 (taurine up-regulated 1): Luciferase reporter assay, Western blotting, qRT-PCR (site CUGAUUAGAUGUUAGCCAGUUAUGCUAU); PMID 34793263

Weak evidence from HITS-CLIP, PMID 23313552 (2):
KRR1, SELENOI

Weak evidence from HITS-CLIP, PMID 23824327 (15):
ARHGEF39, CCS, CEACAM5, FER, GAN, GNL3L, GRM6, LENG9, MED13L, PRPF38A, RBM28, SLC25A37, SMIM15, SSX5, ZNF716

Weak evidence from HITS-CLIP, PMID 27418678 (2):
- FSD2 (fibronectin type III and SPRY domain containing 2)
- PTCD3 (pentatricopeptide repeat domain 3)

Weak evidence from PAR-CLIP, PMID 20371350 (4):
ENTPD4, GRPEL2, MYL12B, SURF4

Weak evidence from PAR-CLIP, PMID 21572407 (3):
- C10orf67 (chromosome 10 open reading frame 67)
- FHIP2A (FHF complex subunit HOOK interacting protein 2A)
- SLC16A9 (solute carrier family 16 member 9)

Weak evidence from PAR-CLIP, PMID 22012620 (1):
- STC2 (stanniocalcin 2)

Weak evidence from PAR-CLIP, PMID 22100165 (1):
WBP1L

Weak evidence from PAR-CLIP, PMID 22291592 (1):
INO80D

Weak evidence from PAR-CLIP, PMID 23446348 (2):
GRM5, TNIP1

Weak evidence from PAR-CLIP, PMID 23592263 (7):
ALDH9A1, ARF3, ARL10, B4GALT1, CPNE3, MYO1C, RREB1

Weak evidence from PAR-CLIP, PMID 26701625 (5):
- MPP2 (MAGUK p55 scaffold protein 2)
- ESS2 (ess-2 spliceosome associated protein)
- NCLN (nicalin)
- SCN4B (sodium voltage-gated channel beta subunit 4)
- NFS1 (NFS1 cysteine desulfurase)

Weak evidence from PAR-CLIP, PMID 27292025 (4):
- EIF4EBP2 (eukaryotic translation initiation factor 4E binding protein 2)
- RTL8C (retrotransposon Gag like 8C)
- DUSP18 (dual specificity phosphatase 18)
- AMD1 (adenosylmethionine decarboxylase 1)

Weak evidence from qRT-PCR, PMID 23295946 (5):
PGGT1B, KCNC1, LRRK2, RAB27A, DIXDC1
